Text mining of the figure suggests these Homo sapiens genes: TRIM25, TRIM23, MDM2, TRIM67, TRIM28, TRIM24, TRIM59, TRIM32, TRIM39, TRIM3

Caption: The interaction role between TRIM family and p53 signaling pathway in GI cancer. MDM2 binds to p53, facilitating p53’s ubiquitination and degradation to suppress cell apoptosis. Certain TRIMs facilitate p53 stabilization. TRIM67 directly targeting to MDM2, thus preventing p53 proteasomal degradation. Similarly, TRIM25 disrupts the formation of a ternary complex involving p53, Mdm2, and p300, which is crucial for p53 degradation
Paper: Exploring the Mechanisms, Biomarkers, and Therapeutic Targets of TRIM Family in Gastrointestinal Cancer. Chunyan Weng, et al. Drug Des Devel Ther. 2024;18(NA). PMC11626976, F6
Pathway figure: Interaction role between TRIM family and p53 signaling pathway in GI cancer
